Relations of Homo sapiens OXSR1 in PhosphoSitePlus, through Pathway Commons

OXSR1 controls phosphorylation of MAPT [PMID 7706316, 9108484, 9614189, 10090741, 11104762, 17562708 and 6 more]; SLC12A1 [PMID 21321328, 21423148, 30248150]; SLC12A2 [PMID 12145304, 12145305, 16077079, 16669787, 20442269, 20686112 and 20 more]; SLC12A3 [PMID 18270262, 21164023, 21423148, 25542968, 28274929, 28430812 and 2 more]; SMAD2 [PMID 10197981, 12193595, 15520018, 19914168, 19917253, 21477078 and 4 more]; SMAD3 [PMID 9380693, 10197981, 15241418, 15520018, 16156666, 19914168 and 9 more].
OXSR1 has its phosphorylation controlled by MTOR [PMID 15302935, 18318008, 18452278, 18669648, 19362540, 19413330 and 35 more]; WNK1 [PMID 16083423, 17190791, 18270262, 20363803, 21983960, 22032326 and 14 more].